Caption: Activation of Piezo ion channels by mechanical stimuli induces intracellular Ca2+ influx, which triggers multiple mechanotransduction cascades. Calcium entry activates RhoA/ROCK signaling to drive cytoskeletal reorganization, while sustained Ca2+ influx engages focal adhesion kinase (FAK) to promote cell adhesion, migration, and osteogenic differentiation of bone marrow stem cells. Parallel activation of JNK, P38, and ERK1/2 phosphorylates the MAPK pathway and regulates YAP nuclear translocation, thereby linking Piezo activity to cell proliferation, tissue regeneration, and tumorigenesis. Partner interactions further refine these outcomes: integrin β1 couples extracellular matrix mechanics to Piezo1-mediated Ca2+ signaling, reinforcing adhesion and migration programs; NCX1, operating in reverse mode, cooperates with Piezo1 to amplify Ca2+ overload; and crosstalk with TRPV channels modulates Ca2+ flux, where Piezo-dependent phosphoinositide remodeling facilitates TRPV4 activation, stimulating eNOS and nitric oxide (NO) release to support vascular homeostasis
Paper: Piezo ion channels in the digestive system: Mechanotransduction pathways and therapeutic targeting strategies. Xiangyun Yan, et al. Genes Dis. 2026 Sep;13(5). PMC13214250, F2
Pathway figure: Activation of Piezo ion channels by mechanical stimuli induces intracellular Ca2+ influx, which triggers multiple mechanotransduction cascades
